5-methoxyindole-2-carboxylic acid
Rattus norvegicus, Comparative Toxicogenomics Database, MeSH C008400

Interactions in context:
- [5-methoxyindole-2-carboxylic acid results in decreased activity of DLD protein] inhibits the reaction [3-dinitrobenzene results in decreased abundance of Thioctic Acid] (PMID 21551353)
